Inhibition, organic anion transporter 1 (OAT1)
Key event 877, AOP-Wiki

Level of organisation: Molecular
Organ: proximal tubule
Component: process signaling (GO:0023052), object solute carrier family 22 member 6 (PR:000014993), action decreased
Downstream events: Increased, blood uric acid concentration

Part of:
- Organic anion transporter (OAT1) inhibition leading to renal failure and mortality (AOP 138, as molecular initiating event)

How it works:
Inhibition of the organic anion transporters (OATs) results in diminished excretion of its substrates, including uric acid. In mammals, OAT1 and OAT3 have very similar function. These take up small, hydrophilic anions from the plasma of the organism into the cytoplasm of the renal proximal tubule cells. The multi-drug resistance (MDR) transporters then transport these substrates to the lumen of the proximal convoluted tubules. Some identified substrates of OAT1 include para-aminohippurate (PAH), dicarboxylates, prostaglandins, cyclic nucleotides, urate, folate, diuretics, ACE inhibitors, antiviral agents, beta-lactam antibiotics, antineoplastics, mycotoxins, sulfate conjugates, glucuronide conjugates, cysteine conjugates, ochratoxin A, NSAIDs, and uremic toxins.

How it is measured or detected:
Inhibition of organic anion transporter activity may be measured by the decreased transport of a known substrate. Duan et al. (2012) measured the inhibtion of human OAT1 and OAT3 using monkey kidney COS-7 cells expressing these transporters. Inclubation with a fluorescent substrate, 6-CF, and the inhibitor at room temp for 12 min, followed by subsequent washing and lysing of the cells allowed for determination of the extent of accumulation of the 6-CF within the cells. Inhibition potency is reported as the half maximal inhibitory concentration (IC50) and may be determined from dose response curves (the concentration of inhibitor required to inhibit the maximal transporter activity by 50%) or may be estimated from the activity with and without the inhibitor (V and V0) and the concentration of the inhibitor (I):
V = V0/ [1+(I/IC50)^n] where n is the slope of the relationship between uptake rate in the presence and absence of the inhibitor.
Naidoo and Swan (2009) estimated inhibition by plating chicken or vulture renal tubule cells on culture inserts, incubating with the inhibitory drug (diclofenac or meloxicam) and adding para amino hippuric acid (PAH). The net transport by the OAT was calculated as the difference between the basolateral concentration (cytoplasm) and the apical change (cytoplasm - lumen).

References:
1. Duan, P., et al., Potent Inhibitors of Human Organic Anion Transporters 1 and 3 from Clinical Drug Libraries: Discovery and Molecular Characterization. Molecular Pharmaceutics, 2012. 9(11): p. 3340-3346.
2. Naidoo, V. and G.E. Swan, Diclofenac toxicity in Gyps vulture is associated with decreased uric acid excretion and not renal portal vasoconstriction. Comparative Biochemistry and Physiology Part C: Toxicology & Pharmacology, 2009. 149(3): p. 269-274.
3. Sekine, T., H. Miyazaki, and H. Endou, Molecular physiology of renal organic anion transporters. American Journal of Physiology-Renal Physiology, 2006. 290(2): p. F251-F261.
4. Sekine, T., H.S. Cha, and H. Endou, The multispecific organic anion transporter (OAT) family. Pflügers Archiv. 440(3): p. 337-350.